Valine, leucine and isoleucine degradation in Plasmodium vivax Sal-1
Subsystem of iAM_Pv461, a genome-scale metabolic model of Plasmodium vivax Sal-1. It holds 2 reactions and 2 genes.
The model file names no subsystems; reactions are grouped by the subsystem or pathway that their identifiers have in BiGG, VMH, KEGG or MetaCyc, so a group may be only a fragment of its pathway.

1. 3-hydroxyacyl-CoA dehydratase (3-hydroxyisobutyryl-CoA) (mitochondria) (ECOAH12), EC 4.2.1.17
   2-Methylprop-2-enoyl-CoA + H2O -> (S)-3-Hydroxyisobutyryl-CoA  (cytosol)
   Genes: PVX_001730 or PVX_085265

2. 2 Methylprop 2 enoyl CoA  2 Methylbut 2 enoyl CoA (ECOAH9ir), EC 4.2.1.17
   Trans-2-Methylbut-2-enoyl-CoA + H2O -> (S)-3-Hydroxy-2-methylbutyryl-CoA  (cytosol)
   Genes: PVX_085265 or PVX_001730

Genes: PVX_001730, PVX_085265